VTRNA1-2 (Homo sapiens): relations recorded in Comparative Toxicogenomics Database

VTRNA1-2 is affected by benzo[a]pyrene [PMID 32234424]; methylisothiazolinone [PMID 31629900].